MNXR200170: reaction in the MetaNetX namespace

Reaction: diphosphate (MNXM11) + FkbA polyketide synthase (MNXM1562873) + 1-[(4R,6S,7R,8S,10S,12E,14R,17S,18S,19S,20E)-21-[(3R,4R)-3,4-dihydroxycyclohexyl]-14-ethyl-7,17,19-trihydroxy-6,8-dimethoxy-4,10,12,18,20-pentamethyl-3,15-dioxohenicosa-12,20-dienoyl]piperidine-2-carboxy-[non-ribosomal peptide synthase FkbP] (MNXM1562880) + H(+) (MNXM1) + AMP (MNXM728294) = (4R,6S,7R,8S,10S,12E,14R,17S,18S,19S,20E)-21-[(3R,4R)-3,4-dihydroxycyclohexyl]-14-ethyl-7,17,19-trihydroxy-6,8-dimethoxy-4,10,12,18,20-pentamethyl-3,15-dioxohenicosa-12,20-dienoyl--[FkbA polyketide synthase] (MNXM1562874) + non-ribosomal peptide synthase FkbP (MNXM1562879) + ATP (MNXM3) + L-pipecolate (MNXM684)
Mass and charge balanced.
Compounds:
- diphosphate (MNXM11; chebi:33019), HO7P2, charge -3, SMILES [H]OP(=O)([O-])OP(=O)([O-])[O-]
- FkbA polyketide synthase (MNXM1562873; metacycM:FkbA-PKS), C14H25N3O8PS*2, charge -1, SMILES [*]N[C@@H](COP(=O)([O-])OCC(C)(C)[C@@H](O)C(=O)NCCC(=O)NCCS)C([*])=O
- 1-[(4R,6S,7R,8S,10S,12E,14R,17S,18S,19S,20E)-21-[(3R,4R)-3,4-dihydroxycyclohexyl]-14-ethyl-7,17,19-trihydroxy-6,8-dimethoxy-4,10,12,18,20-pentamethyl-3,15-dioxohenicosa-12,20-dienoyl]piperidine-2-carboxy-[non-ribosomal peptide synthase FkbP] (MNXM1562880; metacycM:FkbP-Product), C56H94N4O19PS*2, charge -1, SMILES [*]N[C@@H](COP(=O)([O-])OCC(C)(C)[C@@H](O)C(=O)NCCC(=O)NCCSC(=O)C1CCCCN1C(=O)CC(=O)[C@H](C)C[C@H](OC)[C@H](O)[C@H](C[C@@H](C)C/C(C)=C/[C@@H](CC)C(=O)C[C@H](O)[C@H](C)[C@H](O)/C(C)=C/[C@@H]1CC[C@@H](O)[C@H](O)C1)OC)C([*])=O
- H(+) (MNXM1; mnx:PROTON), H, charge 1, SMILES [H+]
- AMP (MNXM728294; chebi:456215), C10H12N5O7P, charge -2, SMILES NC1=NC=NC2=C1N=CN2[C@@H]1O[C@H](COP(=O)([O-])[O-])[C@@H](O)[C@H]1O
- (4R,6S,7R,8S,10S,12E,14R,17S,18S,19S,20E)-21-[(3R,4R)-3,4-dihydroxycyclohexyl]-14-ethyl-7,17,19-trihydroxy-6,8-dimethoxy-4,10,12,18,20-pentamethyl-3,15-dioxohenicosa-12,20-dienoyl--[FkbA polyketide synthase] (MNXM1562874; metacycM:FkbA-Product), C50H85N3O18PS*2, charge -1, SMILES [*]N[C@@H](COP(=O)([O-])OCC(C)(C)[C@@H](O)C(=O)NCCC(=O)NCCSC(=O)CC(=O)[C@H](C)C[C@H](OC)[C@H](O)[C@H](C[C@@H](C)C/C(C)=C/[C@@H](CC)C(=O)C[C@H](O)[C@H](C)[C@H](O)/C(C)=C/[C@@H]1CC[C@@H](O)[C@H](O)C1)OC)C([*])=O
- non-ribosomal peptide synthase FkbP (MNXM1562879; metacycM:FkbP-NRPS), C14H25N3O8PS*2, charge -1, SMILES [*]N[C@@H](COP(=O)([O-])OCC(C)(C)[C@@H](O)C(=O)NCCC(=O)NCCS)C([*])=O
- ATP (MNXM3; chebi:30616), C10H12N5O13P3, charge -4, SMILES NC1=NC=NC2=C1N=CN2[C@@H]1O[C@H](COP(=O)([O-])OP(=O)([O-])OP(=O)([O-])[O-])[C@@H](O)[C@H]1O
- L-pipecolate (MNXM684; chebi:61185), C6H11NO2, charge 0, SMILES O=C([O-])[C@@H]1CCCC[NH2+]1
EC numbers: 6.2.1

The same reaction in each source database:
- MetaCyc RXN-23627: (4R,6S,7R,8S,10S,12E,14R,17S,18S,19S,20E)-21-[(3R,4R)-3,4-dihydroxycyclohexyl]-14-ethyl-7,17,19-trihydroxy-6,8-dimethoxy-4,10,12,18,20-pentamethyl-3,15-dioxohenicosa-12,20-dienoyl--[FkbA polyketide synthase] + L-pipecolate + non-ribosomal peptide synthase FkbP + ATP => 1-[(4R,6S,7R,8S,10S,12E,14R,17S,18S,19S,20E)-21-[(3R,4R)-3,4-dihydroxycyclohexyl]-14-ethyl-7,17,19-trihydroxy-6,8-dimethoxy-4,10,12,18,20-pentamethyl-3,15-dioxohenicosa-12,20-dienoyl]piperidine-2-carboxy-[non-ribosomal peptide synthase FkbP] + FkbA polyketide synthase + AMP + diphosphate + H+
